EC 3.5.3.15: protein-arginine deiminase (BRENDA) (part 11 of 11)
Reaction: protein L-arginine + H2O = protein L-citrulline + NH3

Names used (continued):
- PADI4; Homo sapiens [Hagiwara 2005, Cuthbert 2004, Chang 2005, Harney 2005, Hung 2007, Lee 2017]
- peptidyl arginine deiminas 4; Homo sapiens [Cuthbert 2004]
- peptidyl arginine deiminase; Homo sapiens, Mus musculus [Harney 2005, Abdeen 2010, Tsuji-Hosokawa 2018]
- peptidyl arginine deiminase 2; Rattus norvegicus [Algeciras 2008]
- peptidyl-arginine deiminase; Giardia intestinalis [Touz 2008]
- peptidylarginine deiminase; Homo sapiens, Mus musculus, Oryctolagus cuniculus, Rattus norvegicus, Porphyromonas gingivalis, Bos taurus, Gallus gallus [Nakayama-Hamada 2005, Kubota 2005, Zendman 2007, Keilhoff 2007, Wood 2008, Esposito 2007, Loos 2008, Musse 2008b, Ying 2009, Proost 2008, Abdeen 2010, Rodriguez 2010, Mortier 2010, Mohlake 2010, Abdullah 2013, Darrah 2012, Assohou-Luty 2014, Shimizu 2014]
- peptidylarginine deiminase 1; Homo sapiens [Mechin 2005]
- peptidylarginine deiminase 2; Homo sapiens, Rattus norvegicus, Mus musculus, Canis lupus familiaris [Vossenaar 2004, Mechin 2005, Asaga 2007, Algeciras 2007, Jang 2008, Makrygiannakis 2008, Musse 2008a, Loos 2008, Shimada 2010, Cherrington 2010]
- peptidylarginine deiminase 3; Homo sapiens [Mechin 2005]
- peptidylarginine deiminase 4; Homo sapiens, Mus musculus [Vossenaar 2004, Arita 2006, Chang 2005, Wood 2008, Li 2008, Liu 2011]
- peptidylarginine deiminase 6; Mus musculus [Choi 2010]
- peptidylarginine deiminase isoform VI; Homo sapiens [Rose 2012]
- peptidylarginine deiminase IV; Homo sapiens [Hidaka 2005, Hung 2007]
- peptidylarginine deiminase type 4; Homo sapiens [Chang 2006]
- peptidylarginine deiminase type I; Homo sapiens [Dong 2008, Unno 2013]
- peptidylarginine deiminase type II; Homo sapiens [Sambandam 2004]
- peptidylarginine deiminase type III; Homo sapiens [Dong 2006, Unno 2012]
- peptidylarginine deiminase type VI; Homo sapiens [Zhang 2004]
- peptidylarginine deiminase-4; Homo sapiens [Stensland 2009]
- PPAD; Porphyromonas gingivalis [Montgomery 2016]
- protein arginine deiminase; Homo sapiens [Knuckley 2010a]
- protein arginine deiminase 2; Homo sapiens [Dreyton 2014]
- protein arginine deiminase 3; Homo sapiens [Jamali 2015]
- protein arginine deiminase 4; Homo sapiens [Kearney 2005, Luo 2006, Knuckley 2008, Knuckley 2010b, Bozdag 2013]
- protein arginine deiminase 4 (isozyme); Homo sapiens [Jones 2009]

Organism:
- enzyme isoform V; Homo sapiens [Arita 2003]

References:
[Arita 2003] Arita, K.; Hashimoto, H.; Shimizu, T.; Yamada, M.; Sato, M. Crystallization and preliminary X-ray crystallographic analysis of human peptidylarginine deiminase V (2003), Acta Crystallogr. Sect. D, 59, 2332-2333.
[Zhang 2004] Zhang, J.; Dai, J.; Zhao, E.; Lin, Y.; Zeng, L.; Chen, J.; Zheng, H.; Wang, Y.; Li, X.; Ying, K.; Xie, Y.; Mao, Y. cDNA cloning, gene organization and expression analysis of human peptidylarginine deiminase type VI (2004), Acta Biochim. Pol., 51, 1051-1058.
[Vossenaar 2004] Vossenaar, E.R.; Radstake, T.R.; van der Heijden, A.; van Mansum, M.A.; Dieteren, C.; de Rooij, D.J.; Barrera, P.; Zendman, A.J.; van Venrooij, W.J. Expression and activity of citrullinating peptidylarginine deiminase enzymes in monocytes and macrophages (2004), Ann. Rheum. Dis., 63, 373-381.
[Sambandam 2004] Sambandam, T.; Belousova, M.; Accaviti-Loper, M.A.; Blanquicett, C.; Guercello, V.; Raijmakers, R.; Nicholas, A.P. Increased peptidylarginine deiminase type II in hypoxic astrocytes (2004), Biochem. Biophys. Res. Commun., 325, 1324-1329.
[Nakayama-Hamada 2005] Nakayama-Hamada, M.; Suzuki, A.; Kubota, K.; Takazawa, T.; Ohsaka, M.; Kawaida, R.; Ono, M.; Kasuya, A.; Furukawa, H.; Yamada, R.; Yamamoto, K. Comparison of enzymatic properties between hPADI2 and hPADI4 (2005), Biochem. Biophys. Res. Commun., 327, 192-200.
[Dong 2006] Dong, S.; Kanno, T.; Yamaki, A.; Kojima, T.; Shiraiwa, M.; Kawada, A.; Mechin, M.C.; Chavanas, S.; Serre, G.; Simon, M.; Takahara, H. NF-Y and Sp1/Sp3 are involved in the transcriptional regulation of the peptidylarginine deiminase type III gene (PADI3) in human keratinocytes (2006), Biochem. J., 397, 449-459.
[Kearney 2005] Kearney, P.L.; Bhatia, M.; Jones, N.G.; Yuan, L.; Glascock, M.C.; Catchings, K.L.; Yamada, M.; Thompson, P.R. Kinetic characterization of protein arginine deiminase 4: a transcriptional corepressor implicated in the onset and progression of rheumatoid arthritis (2005), Biochemistry, 44, 10570-10582.
[Hagiwara 2005] Hagiwara, T.; Hidaka, Y.; Yamada, M. Deimination of histone H2A and H4 at arginine 3 in HL-60 granulocytes (2005), Biochemistry, 44, 5827-5834.
[Cuthbert 2004] Cuthbert, G.L.; Daujat, S.; Snowden, A.W.; Erdjument-Bromage, H.; Hagiwara, T.; Yamada, M.; Schneider, R.; Gregory, P.D.; Tempst, P.; Bannister, A.J.; Kouzarides, T. Histone deimination antagonizes arginine methylation (2004), Cell, 118, 545-553.
[Mechin 2005] Mechin, M.C.; Enji, M.; Nachat, R.; Chavanas, S.; Charveron, M.; Ishida-Yamamoto, A.; Serre, G.; Takahara, H.; Simon, M. The peptidylarginine deiminases expressed in human epidermis differ in their substrate specificities and subcellular locations (2005), Cell. Mol. Life Sci., 62, 1984-1995.
[Hidaka 2005] Hidaka, Y.; Hagiwara, T.; Yamada, M. Methylation of the guanidino group of arginine residues prevents citrullination by peptidylarginine deiminase IV (2005), FEBS Lett., 579, 4088-4092.
[Chang 2006] Chang, X.; Han, J. Expression of peptidylarginine deiminase type 4 (PAD4) in various tumors (2006), Mol. Carcinog., 45, 183-196.
[Arita 2006] Arita, K.; Shimizu, T.; Hashimoto, H.; Hidaka, Y.; Yamada, M.; Sato, M. Structural basis for histone N-terminal recognition by human peptidylarginine deiminase 4 (2006), Proc. Natl. Acad. Sci. USA, 103, 5291-5296.
[Kubota 2005] Kubota, K.; Yoneyama-Takazawa, T.; Ichikawa, K. Determination of sites citrullinated by peptidylarginine deiminase using 18O stable isotope labeling and mass spectrometry (2005), Rapid Commun. Mass Spectrom., 19, 683-688.
[Chang 2005] Chang, X.; Yamada, R.; Suzuki, A.; Sawada, T.; Yoshino, S.; Tokuhiro, S.; Yamamoto, K. Localization of peptidylarginine deiminase 4 (PADI4) and citrullinated protein in synovial tissue of rheumatoid arthritis (2005), Rheumatology, 44, 40-50.
[Harney 2005] Harney, S.M.; Meisel, C.; Sims, A.M.; Woon, P.Y.; Wordsworth, B.P.; Brown, M.A. Genetic and genomic studies of PADI4 in rheumatoid arthritis (2005), Rheumatology, 44, 869-872.
[Zendman 2007] Zendman, A.J.; Raijmakers, R.; Nijenhuis, S.; Vossenaar, E.R.; Tillaart, M.; Chirivi, R.G.; Raats, J.M.; van Venrooij, W.J.; Drijfhout, J.W.; Pruijn, G.J. ABAP: antibody-based assay for peptidylarginine deiminase activity (2007), Anal. Biochem., 369, 232-240.
[Hung 2007] Hung, H.C.; Lin, C.Y.; Liao, Y.F.; Hsu, P.C.; Tsay, G.J.; Liu, G.Y. The functional haplotype of peptidylarginine deiminase IV (S55G, A82V and A112G) associated with susceptibility to rheumatoid arthritis dominates apoptosis of acute T leukemia Jurkat cells (2007), Apoptosis, 12, 475-487.
[Luo 2006] Luo, Y.; Arita, K.; Bhatia, M.; Knuckley, B.; Lee, Y.H.; Stallcup, M.R.; Sato, M.; Thompson, P.R. Inhibitors and inactivators of protein arginine deiminase 4: functional and structural characterization (2006), Biochemistry, 45, 11727-11736.
[Knuckley 2008] Knuckley, B.; Luo, Y.; Thompson, P.R. Profiling protein arginine deiminase 4 (PAD4): a novel screen to identify PAD4 inhibitors (2008), Bioorg. Med. Chem., 16, 739-745.
[Asaga 2007] Asaga, H.; Ishigami, A. Microglial expression of peptidylarginine deiminase 2 in the prenatal rat brain (2007), Cell. Mol. Biol. Lett., 12, 536-544.
[Keilhoff 2007] Keilhoff, G.; Prell, T.; Langnaese, K.; Mawrin, C.; Simon, M.; Fansa, H.; Nicholas, A.P. Expression pattern of peptidylarginine deiminase in rat and human Schwann cells (2007), Dev. Neurobiol., 68, 101-114.
[Algeciras 2007] Algeciras, M.E.; Bhattacharya, S.K. Targeting optic nerve citrullination in glaucoma: a role for protein-arginine deiminase 2 (PAD2) inhibitors (2007), Drugs Future, 32, 999-1005.
[Dong 2008] Dong, S.; Ying, S.; Kojima, T.; Shiraiwa, M.; Kawada, A.; Mechin, M.C.; Adoue, V.; Chavanas, S.; Serre, G.; Simon, M.; Takahara, H. Crucial roles of MZF1 and Sp1 in the transcriptional regulation of the peptidylarginine deiminase type I gene (PADI1) in human keratinocytes (2008), J. Invest. Dermatol., 128, 549-557.
[Wood 2008] Wood, D.D.; Ackerley, C.A.; Brand, B.; Zhang, L.; Raijmakers, R.; Mastronardi, F.G.; Moscarello, M.A. Myelin localization of peptidylarginine deiminases 2 and 4: comparison of PAD2 and PAD4 activities (2008), Lab. Invest., 88, 354-364.
[Esposito 2007] Esposito, G.; Vitale, A.M.; Leijten, F.P.; Strik, A.M.; Koonen-Reemst, A.M.; Yurttas, P.; Robben, T.J.; Coonrod, S.; Gossen, J.A. Peptidylarginine deiminase (PAD) 6 is essential for oocyte cytoskeletal sheet formation and female fertility (2007), Mol. Cell. Endocrinol., 273, 25-31.
[Jang 2008] Jang, B.; Kim, E.; Choi, J.K.; Jin, J.K.; Kim, J.I.; Ishigami, A.; Maruyama, N.; Carp, R.I.; Kim, Y.S.; Choi, E.K. Accumulation of citrullinated proteins by up-regulated peptidylarginine deiminase 2 in brains of scrapie-infected mice: a possible role in pathogenesis (2008), Am. J. Pathol., 173, 1129-1142.
[Makrygiannakis 2008] Makrygiannakis, D.; Hermansson, M.; Ulfgren, A.K.; Nicholas, A.P.; Zendman, A.J.; Eklund, A.; Grunewald, J.; Skold, C.M.; Klareskog, L.; Catrina, A.I. Smoking increases peptidylarginine deiminase 2 enzyme expression in human lungs and increases citrullination in BAL cells (2008), Ann. Rheum. Dis., 67, 1488-1492.
[Musse 2008a] Musse, A.A.; Polverini, E.; Raijmakers, R.; Harauz, G. Kinetics of human peptidylarginine deiminase 2 (hPAD2)--reduction of Ca2+ dependence by phospholipids and assessment of proposed inhibition by paclitaxel side chains (2008), Biochem. Cell Biol., 86, 437-447.
[Stensland 2009] Stensland, M.E.; Pollmann, S.; Molberg, ?.; Sollid, L.M.; Fleckenstein, B. Primary sequence, together with other factors, influence peptide deimination by peptidylarginine deiminase-4 (2009), Biol. Chem., 390, 99-107.
[Loos 2008] Loos, T.; Mortier, A.; Gouwy, M.; Ronsse, I.; Put, W.; Lenaerts, J.P.; Van Damme, J.; Proost, P. Citrullination of CXCL10 and CXCL11 by peptidylarginine deiminase: a naturally occurring posttranslational modification of chemokines and new dimension of immunoregulation (2008), Blood, 112, 2648-2656.
[Algeciras 2008] Algeciras, M.E.; Takahara, H.; Bhattacharya, S.K. Mechanical stretching elevates peptidyl arginine deiminase 2 expression in astrocytes (2008), Curr. Eye Res., 33, 994-1001.
[Musse 2008b] Musse, A.A.; Li, Z.; Ackerley, C.A.; Bienzle, D.; Lei, H.; Poma, R.; Harauz, G.; Moscarello, M.A.; Mastronardi, F.G. Peptidylarginine deiminase 2 (PAD2) overexpression in transgenic mice leads to myelin loss in the central nervous system (2008), Dis. Model. Mech., 1, 229-240.
[Touz 2008] Touz, M.C.; Ropolo, A.S.; Rivero, M.R.; Vranych, C.V.; Conrad, J.T.; Svard, S.G.; Nash, T.E. Arginine deiminase has multiple regulatory roles in the biology of Giardia lamblia (2008), J. Cell Sci., 121, 2930-2938.
[Ying 2009] Ying, S.; Dong, S.; Kawada, A.; Kojima, T.; Chavanas, S.; Mechin, M.C.; Adoue, V.; Serre, G.; Simon, M.; Takahara, H. Transcriptional regulation of peptidylarginine deiminase expression in human keratinocytes (2009), J. Dermatol. Sci., 53, 2-9.
[Proost 2008] Proost, P.; Loos, T.; Mortier, A.; Schutyser, E.; Gouwy, M.; Noppen, S.; Dillen, C.; Ronsse, I.; Conings, R.; Struyf, S.; Opdenakker, G.; Maudgal, P.C.; Van Damme, J. Citrullination of CXCL8 by peptidylarginine deiminase alters receptor usage, prevents proteolysis, and dampens tissue inflammation (2008), J. Exp. Med., 205, 2085-2097.
[Li 2008] Li, P.; Yao, H.; Zhang, Z.; Li, M.; Luo, Y.; Thompson, P.R.; Gilmour, D.S.; Wang, Y. Regulation of p53 target gene expression by peptidylarginine deiminase 4 (2008), Mol. Cell. Biol., 28, 4745-4758.
[Abdeen 2010] Abdeen, S.M.; Olusi, S.O. Peptidyl arginine deiminase: A novel immunohistochemical marker for liver fibrosis in patients with chronic hepatitis (2010), Acta Histochem., 112, 592-603.
[Rodriguez 2010] Rodriguez, S.B.; Stitt, B.L.; Ash, D.E. Cysteine 351 is an essential nucleophile in catalysis by Porphyromonas gingivalis peptidylarginine deiminase (2010), Arch. Biochem. Biophys., 504, 190-196.
[Knuckley 2010a] Knuckley, B.; Causey, C.P.; Jones, J.E.; Bhatia, M.; Dreyton, C.J.; Osborne, T.C.; Takahara, H.; Thompson, P.R. Substrate specificity and kinetic studies of PADs 1, 3, and 4 identify potent and selective inhibitors of protein arginine deiminase 3 (2010), Biochemistry, 49, 4852-4863.
[Knuckley 2010b] Knuckley, B.; Causey, C.P.; Pellechia, P.J.; Cook, P.F.; Thompson, P.R. Haloacetamidine-based inactivators of protein arginine deiminase 4 (PAD4): evidence that general acid catalysis promotes efficient inactivation (2010), ChemBioChem, 11, 161-165.
[Jones 2009] Jones, J.E.; Causey, C.P.; Knuckley, B.; Slack-Noyes, J.L.; Thompson, P.R. Protein arginine deiminase 4 (PAD4): Current understanding and future therapeutic potential (2009), Curr. Opin. Drug Discov. Devel., 12, 616-627.
[Choi 2010] Choi, M.; Lee, O.H.; Jeon, S.; Park, M.; Lee, D.R.; Ko, J.J.; Yoon, T.K.; Rajkovic, A.; Choi, Y. The oocyte-specific transcription factor, Nobox, regulates the expression of Pad6, a peptidylarginine deiminase in the oocyte (2010), FEBS Lett., 584, 3629-3634.
[Mortier 2010] Mortier, A.; Loos, T.; Gouwy, M.; Ronsse, I.; Van Damme, J.; Proost, P. Posttranslational modification of the NH2-terminal region of CXCL5 by proteases or peptidylarginine deiminases (PAD) differently affects its biological activity (2010), J. Biol. Chem., 285, 29750-29759.
[Shimada 2010] Shimada, N.; Handa, S.; Uchida, Y.; Fukuda, M.; Maruyama, N.; Asaga, H.; Choi, E.K.; Lee, J.; Ishigami, A. Developmental and age-related changes of peptidylarginine deiminase 2 in the mouse brain (2010), J. Neurosci. Res., 88, 798-806.
[Cherrington 2010] Cherrington, B.D.; Morency, E.; Struble, A.M.; Coonrod, S.A.; Wakshlag, J.J. Potential role for peptidylarginine deiminase 2 (PAD2) in citrullination of canine mammary epithelial cell histones (2010), PLoS ONE, 5, e11768.
[Rose 2012] Rose, R.; Rose, M.; Ottmann, C. Identification and structural characterization of two 14-3-3 binding sites in the human peptidylarginine deiminase type VI (2012), J. Struct. Biol., 180, 65-72.
[Mohlake 2010] Mohlake, P.; Whiteley, C.G. Arginine metabolising enzymes as therapeutic tools for Alzheimers disease: peptidyl arginine deiminase catalyses fibrillogenesis of beta-amyloid peptides (2010), Mol. Neurobiol., 41, 149-158.
[Liu 2011] Liu, Y.L.; Chiang, Y.H.; Liu, G.Y.; Hung, H.C. Functional role of dimerization of human peptidylarginine deiminase 4 (PAD4) (2011), PLoS ONE, 6, e21314.
[Unno 2012] Unno, M.; Kizawa, K.; Ishihara, M.; Takahara, H. Crystallization and preliminary X-ray crystallographic analysis of human peptidylarginine deiminase type III (2012), Acta Crystallogr. Sect. F, 68, 668-670.
[Unno 2013] Unno, M.; Kinjo, S.; Kizawa, K.; Takahara, H. Crystallization and preliminary X-ray crystallographic analysis of human peptidylarginine deiminase type I (2013), Acta Crystallogr. Sect. F, 69, 1357-1359.
[Abdullah 2013] Abdullah, S.N.; Farmer, E.A.; Spargo, L.; Logan, R.; Gully, N. Porphyromonas gingivalis peptidylarginine deiminase substrate specificity (2013), Anaerobe, 23, 102-108.
[Darrah 2012] Darrah, E.; Rosen, A.; Giles, J.; Andrade, F. Peptidylarginine deiminase 2, 3 and 4 have distinct specificities against cellular substrates: Novel insights into autoantigen selection in rheumatoid arthritis (2012), Ann. Rheum. Dis., 71, 92-98.
[Dreyton 2014] Dreyton, C.J.; Knuckley, B.; Jones, J.E.; Lewallen, D.M.; Thompson, P.R. Mechanistic studies of protein arginine deiminase 2: evidence for a substrate-assisted mechanism (2014), Biochemistry, 53, 4426-4433.
[Assohou-Luty 2014] Assohou-Luty, C.; Raijmakers, R.; Benckhuijsen, W.E.; Stammen-Vogelzangs, J.; de Ru, A.; van Veelen, P.A.; Franken, K.L.; Drijfhout, J.W.; Pruijn, G.J. The human peptidylarginine deiminases type 2 and type 4 have distinct substrate specificities (2014), Biochim. Biophys. Acta, 1844, 829-836.
[Bozdag 2013] Bozdag, M.; Dreker, T.; Henry, C.; Tosco, P.; Vallaro, M.; Fruttero, R.; Scozzafava, A.; Carta, F.; Supuran, C.T. Novel small molecule protein arginine deiminase 4 (PAD4) inhibitors (2013), Bioorg. Med. Chem. Lett., 23, 715-719.
[Shimizu 2014] Shimizu, A.; Handa, K.; Honda, T.; Abe, N.; Kojima, T.; Takahara, H. Three isozymes of peptidylarginine deiminase in the chicken: molecular cloning, characterization, and tissue distribution (2014), Comp. Biochem. Physiol. B, 167, 65-73.
[Jamali 2015] Jamali, H.; Khan, H.A.; Stringer, J.R.; Chowdhury, S.; Ellman, J.A. Identification of multiple structurally distinct, nonpeptidic small molecule inhibitors of protein arginine deiminase 3 using a substrate-based fragment method (2015), J. Am. Chem. Soc., 137, 3616-3621.
[Montgomery 2016] Montgomery, A.B.; Kopec, J.; Shrestha, L.; Thezenas, M.L.; Burgess-Brown, N.A.; Fischer, R.; Yue, W.W.; Venables, P.J. Crystal structure of Porphyromonas gingivalis peptidylarginine deiminase implications for autoimmunity in rheumatoid arthritis (2016), Ann. Rheum. Dis., 75, 1255-1261 .
[Lee 2017] Lee, C.; Lin, C.; Liu, Y.; Liu, G.; Liu, J.; Hung, H. Molecular interplay between the dimer interface and the substrate-binding site of human peptidylarginine deiminase 4 (2017), Sci. Rep., 7, 42662 .
[Tsuji-Hosokawa 2018] Tsuji-Hosokawa, A.; Kashimada, K.; Kato, T.; Ogawa, Y.; Nomura, R.; Takasawa, K.; Lavery, R.; Coschiera, A.; Schlessinger, D.; Harley, V.R.; Takada, S.; Morio, T. Peptidyl arginine deiminase 2 (Padi2) is expressed in Sertoli cells in a specific manner and regulated by SOX9 during testicular development (2018), Sci. Rep., 8, 13263 .